These pathways play an important role in cell growth, proliferation, and homeostasis, thus, a mutation in anyone may cause cancer cell survival, division and metastasis
Emerging trends in colorectal cancer: Dysregulated signaling pathways (Review). Rehan Ahmad, et al. Int J Mol Med. 2021 Mar;47(3):14. PMC7834960, F3

These pathways play an important role in cell growth, proliferation, and homeostasis, thus, a mutation in anyone may cause cancer cell survival, division and metastasis. These pathways include (from left to right) the PI3K/Akt pathway mutation linked with over-expression of Akt, causing cell division and the inhibition of apoptosis is reported in 70% of CRC cases. The JAK/STAT pathway is associated with pro-inflammatory gene expression due to binding and activation of GAS elements; EGFR/MAPK pathway regulates the CREB transcription factor, and over-expression of EGFR is reported in CRC cases; Wnt pathway regulates the β-catenin levels in the cell and activate target genes such as MYC, CCND1 and AXIN2. The Notch pathway and associated Notch-1 have been found to be upregulated in CRC and adenocarcinomas; SHH pathway mutations are reported in CRC (Smo, Gli1 and Ptc); the TGF-β pathway is 'lost' in cancer cells, thereby resisting growth inhibition; however, later stages of CRC report the pathway leading to EMT.

Automatic matches of the figure's words to Homo sapiens gene names (unchecked): EGFR, SHH, SMO, GRB2, PTEN, GLI3, SUFU, APC, CTNNB1, PDK1, GLI2, SMAD2, SMAD3, GLI1, MTOR, SMAD4
